L-homoarginine + 2-oxoglutarate + O2 = 6-hydroxy-L-homoarginine + succinate + CO2
Rhea reaction RHEA:79839

Left side:
- L-homoarginine [L-homoarginine(1+)]: CHEBI:143006; formula C7H17N4O2, charge 1; SMILES NC(=[NH2+])NCCCC[C@H]([NH3+])C(=O)[O-]
- 2-oxoglutarate [2-oxoglutarate(2−)]: CHEBI:16810; formula C5H4O5, charge -2; SMILES O=C([O-])CCC(=O)C(=O)[O-]
- O2 [dioxygen]: CHEBI:15379; formula O2, charge 0; SMILES O=O
Right side:
- 6-hydroxy-L-homoarginine [6-hydroxy-L-homoarginine(1+)]: CHEBI:231270; formula C7H17N4O3, charge 1; SMILES NC(=[NH2+])NC(O)CCC[C@H]([NH3+])C(=O)[O-]
- succinate [succinate(2−)]: CHEBI:30031; formula C4H4O4, charge -2; SMILES O=C([O-])CCC(=O)[O-]
- CO2 [carbon dioxide]: CHEBI:16526; formula CO2, charge 0; SMILES O=C=O
Reaction SMILES (left to right): NC(=[NH2+])NCCCC[C@H]([NH3+])C(=O)[O-].O=C([O-])CCC(=O)C(=O)[O-].O=O>>NC(=[NH2+])NC(O)CCC[C@H]([NH3+])C(=O)[O-].O=C([O-])CCC(=O)[O-].O=C=O
Status: approved, chemically balanced.

Enzymes curated in Swiss-Prot (5 proteins, 3 organisms):
- Arabidopsis thaliana (Mouse-ear cress): 2ODDC23.3, Homoarginine-6-hydroxylase 2-ODD-C23.3 (F4IY03; experimental; PMID:38619227); 2ODDC23.1, Homoarginine-6-hydroxylase 2-ODD-C23.1 (Q84MB6; experimental; PMID:38619227); 2ODDC23.2, Homoarginine-6-hydroxylase 2-ODD-C23.2 (Q8H113; experimental; PMID:38619227)
- Glycine max (Soybean) (Glycine hispida): 2ODDC23, Homoarginine-6-hydroxylase 2-ODD-C23 (A0A0R4J5R0; experimental; PMID:38619227)
- Oryza sativa subsp. japonica (Rice): 2ODD33, Homoarginine-6-hydroxylase 2-ODD-233 (Q6K332; experimental; PMID:38619227)

Literature: PMID:38619227
